Curated chemical-gene interactions, Comparative Toxicogenomics Database
Organism: Homo sapiens

Effects on cell and tissue processes:
- the compound inhibits the reaction [Tetradecanoylphorbol Acetate results in increased positive regulation of reactive oxygen species biosynthetic process], in Neutrophils (PMID 16724856)

Compound: trans-N-p-coumaroyl tyramine (MeSH C487400)
